# fra2 regulon

Organism: Schizosaccharomyces pombe
Source: Gene Ontology annotations (PomBase)

Activated targets (1):
- fep1 (SPAC23E2.01), Fe-sensing transcription factor Fep1: target of transcription coactivator activity, experiment, during or as part of cellular response to iron ion starvation, positive regulation of transcription by RNA polymerase II, PMID 37923140

Regulator gene: SPAC8C9.11, iron-sensor Fra2
